# glutathione:homocystine oxidoreductase
KEGG reaction R01110

Equation:
Homocystine + 2 Glutathione <=> Glutathione disulfide + 2 Homocysteine

Compounds:
  Glutathione (C00051, C10H17N3O6S)
  Glutathione disulfide (C00127, C20H32N6O12S2)
  Homocysteine (C05330, C4H9NO2S)
  Homocystine (C20788, C8H16N2O4S2)

Substrate-product pairs:
  Glutathione / Glutathione disulfide (RC00011)

Pathways:
  Glutathione metabolism (map00480)
  Metabolic pathways (map01100)

Enzymes:
  glutathione---homocystine transhydrogenase (EC 1.8.4.1)

Cross-references:
  RHEA: 11467
